Pathway figure: Central carbon metabolic pathways in V. natriegens
Paper: Metabolic engineering of Vibrio natriegens. Felix Thoma, et al. Essays Biochem. 2021 Jul;65(2):381-392. PMC8314017, F3

Caption: Locus tags of prominent genes are depicted if redundantly annotated and core genes (under the given test conditions) are highlighted in red []. Amino acid synthesis pathways are clustered in families and only key branching points are depicted. Amino acids are abbreviated with the universal three-letter code. Abbreviations: Ac, acetate; Ac-CoA, acetyl-coenzyme A; ED, Entner–Doudoroff pathway; Et, ethanol; Glc, glucose; Glcn, gluconate; PHB, polyhydroxybutyrate biosynthesis pathway; Pyr, pyruvate; TCA, tricaboxylic acid cycle.
